Pathway figure: Synthesis of ADMA from methylated proteins
Paper: Intraplatelet L-Arginine-Nitric Oxide Metabolic Pathway: From Discovery to Clinical Implications in Prevention and Treatment of Cardiovascular Disorders. Jakub Gawrys, et al. Oxid Med Cell Longev. 2020;2020:1015908. PMC7073508, F1

Caption: Synthesis of ADMA from methylated proteins. SAM: S-adenosylmethionine; SAH: S-adenosylhomocysteine; PMRT-1: protein methyltransferase-1; PMRT-2: protein methyltransferase-2; SDMA: symmetric dimethylarginine; L-NMMA: monomethylated arginine; ADMA: asymmetric dimethylarginine; NOS: nitric oxide synthase; NO: nitric oxide. Based on [–].
